# GNG12
Type: protein
Organism: Homo sapiens
Identifier: Q9UBI6
Protein name: Guanine nucleotide-binding protein G(I)/G(S)/G(O) subunit gamma-12

Curated causal relations that act on it:
- AGTR1 (Type-1 angiotensin II receptor) up-regulates GNG12 by binding.
  Evidence (PMID 21289285; Homo sapiens): These results indicate that ang ii increases endothelial arginase activity/expression through galfa12/13 g proteins coupled to at(1) receptors and subsequent activation of rhoa/rock/p38 mapk pathways leading to endothelial dysfunction.
- PTGER3 (Prostaglandin E2 receptor EP3 subtype) up-regulates GNG12 by binding.
  Evidence (PMID 12038972; Homo sapiens, neuron): Ep3 receptor signals are primarily involved in adenylyl cyclase via g(i) activation, and in ca(2+)-mobilization through g(beta)(gamma) from g(i)
- SMO (Protein smoothened) up-regulates GNG12 by binding.
  Evidence (PMID 17251915; Homo sapiens): As pka suppresses the activity of gli, smo might use the stimulation of pi3k by galfai and gbetagamma subu- nits to block pka in cells that have high levels of camp.
- prostaglandin E2 (small molecule) up-regulates GNG12 by chemical activation.
  Evidence (PMID 16293724; Homo sapiens): Although pge2 promotes nucleotide exchange on gas and subsequent dissociation of gtp-bound gas from gbg subunits.